Pathway figure: Nutrient signaling pathways altered by methionine restriction (MR)
Paper: The regulation of healthspan and lifespan by dietary amino acids. Reji Babygirija, et al. Transl Med Aging. ;5:17-30. PMC8277109, F2
Possible Homo sapiens genes, matched automatically to the figure's text: ELF2, ATF4, FGF21, UCP1, GNMT, IGF1
Possible Mus musculus genes, matched automatically to the figure's text: Elf2, Atf4, Fgf21, Ucp1, Gnmt, Gh

Caption: The benefical effects of MR are likely mediated through multiple metabolic pathways and molecular mechanisms. These include the integrated stress response pathway (PERK/GCN2-ATF4-FGF21), decreased GH/IGF-1 signaling, and decreased mTORC1 signaling as a result of decreased IGF-1 signaling, the activation of GNMT and reduced levels of the methionine metabolite SAM. The suppression of mTORC1 activity leads to increased autophagy and decreased protein translation, which act to promote health and longevity. Abbreviations: eIF2α -eukaryotic transcription factor 2α, FGF21 -fibroblast growth factor 21, GH/IGF-1- Growth hormone/insulin-like growth factor 1, mTORC1- mechanistic target of rapamycin complex 1, UCP1 - uncoupling protein 1, PERK- protein kinase R (PKR)-like endoplasmic reticulum kinase, GCN2 -general control nonderepressible 2, GNMT- glycine‐N‐methyl transferase, ATF4- Activating Transcription Factor 4, SAM-S-Adenosyl methionine, AKT- Protein kinase B, Foxo- forkhead box transcription factors.
